dihydrogeranylgeranyl bacteriochlorophyllide b (cpd34751) in ModelSEED biochemistry

formula C55H67MgN4O6, charge -1, mass 904.462; SMILES C/C=c1/c2[n]3->[Mg]45<-[N]6=C(C=c7c(C)c(C(C)=O)c([n]74)=Cc3[c-]1C)[C@@H](C)[C@H](CCC(=O)OC/C=C(\C)CCC[C@H](C)CC/C=C(\C)CCC=C(C)C)C6=C1c3c(c(C)c([n]35)C=2)C(=O)C1C(=O)OC

MetaCyc CPD-18889

Formed in:
- NADP + tetrahydrogeranylgeranyl bacteriochlorophyllide b <=> NADPH + H+ + dihydrogeranylgeranyl bacteriochlorophyllide b (rxn47428)
Consumed in:
- NADP + dihydrogeranylgeranyl bacteriochlorophyllide b <=> NADPH + H+ + geranylgeranyl bacteriochlorophyllide b (rxn46635)